Reaction: N-acetylputrescine (MNXM1153) + H2O (WATER) = putrescine (MNXM118) + acetate (MNXM26)
Mass and charge balanced.
Compounds:
- N-acetylputrescine (MNXM1153; chebi:58263), C6H15N2O, charge 1, SMILES CC(=O)NCCCC[NH3+]
- H2O (WATER; mnx:WATER), H2O, charge 0, SMILES [H]O[H]
- putrescine (MNXM118; chebi:326268), C4H14N2, charge 2, SMILES [NH3+]CCCC[NH3+]
- acetate (MNXM26; chebi:30089), C2H3O2, charge -1, SMILES CC(=O)[O-]

The same reaction in each source database:
- KEGG: N-Acetylputrescine + H2O <=> Acetate + Putrescine
- MetaCyc: N-acetylputrescine + H2O => putrescine + acetate
- Rhea: N-acetylputrescine + H2O = putrescine + acetate
- ModelSEED: H2O + N-Acetylputrescine = Acetate + Putrescine
- ModelSEED: Acetate + Putrescine = H2O + N-Acetylputrescine

Names: N-acetylputrescine acetylhydrolase; N-Acetylputrescine acetylhydrolase; R01156; acetylputrescine deacetylase; rxn628_x; rxn628_p; rxn628_m
EC numbers: 3.5.1.62 (acetylputrescine deacetylase)
Source identifiers: KEGG R01156, MetaCyc ACETYLPUTRESCINE-DEACETYLASE-RXN, Rhea 23412, ModelSEED rxn00857, ModelSEED rxn32416, ModelSEED rxn32417, ModelSEED rxn32419
MetaNetX MNXR106844
